Terpenoid backbone biosynthesis in Clostridium luticellarii
Subsystem of Scott2024 - Genome-scale metabolic model of Clostridium luticellarii (BioModels MODEL2411260001), a genome-scale metabolic model of Clostridium luticellarii. It holds 9 reactions and 6 genes.
The model assigns no subsystems; reactions are grouped by the KEGG pathway of their KEGG reaction, so a group may be only a fragment of its pathway.

1. Acetyl-CoA C-acetyltransferase (ACACT1r), EC 2.3.1.9
   2 Acetyl-CoA <-> Acetoacetyl-CoA + CoA  (cytosol)

2. 1-deoxy-D-xylulose 5-phosphate synthase (DXPS), EC 2.2.1.7
   Glyceraldehyde 3-phosphate + H+ + Pyruvate -> CO2 + 1-deoxy-D-xylulose 5-phosphate  (cytosol)
   Genes: CLJU_RS05470 [PRR86538.1]

3. 1-deoxy-D-xylulose reductoisomerase (DXPRIi), EC 1.1.1.267
   1-deoxy-D-xylulose 5-phosphate + H+ + NADPH -> 2-C-methyl-D-erythritol 4-phosphate + NADP+  (cytosol)
   Genes: PRR86387.1

4. 2-C-methyl-D-erythritol 4-phosphate cytidylyltransferase (MEPCT), EC 2.7.7.60
   2-C-methyl-D-erythritol 4-phosphate + CTP + H+ -> 4-(cytidine 5'-diphospho)-2-C-methyl-D-erythritol + Diphosphate  (cytosol)
   Genes: PRR86692.1

5. 4-(cytidine 5'-diphospho)-2-C-methyl-D-erythritol kinase (CDPMEK), EC 2.7.1.148
   4-(cytidine 5'-diphospho)-2-C-methyl-D-erythritol + ATP -> 2-phospho-4-(cytidine 5'-diphospho)-2-C-methyl-D-erythritol + ADP + H+  (cytosol)
   Genes: CLJU_RS01030 [PRR81113.1]

6. 2-C-methyl-D-erythritol 2,4-cyclodiphosphate synthase (MECDPS), EC 4.6.1.12
   2-phospho-4-(cytidine 5'-diphospho)-2-C-methyl-D-erythritol -> 2-C-methyl-D-erythritol 2,4-cyclodiphosphate + CMP  (cytosol)
   Genes: CLJU_RS00770 [PRR78100.1]

7. Dimethylallyltranstransferase (DMATT), EC 2.5.1.1
   Dimethylallyl diphosphate + Isopentenyl diphosphate -> Geranyl diphosphate + Diphosphate  (cytosol)
   Genes: CLJU_RS05465 [PRR86539.1]

8. Geranyltranstransferase (GRTT), EC 2.5.1.10
   Geranyl diphosphate + Isopentenyl diphosphate -> Farnesyl diphosphate + Diphosphate  (cytosol)
   Genes: CLJU_RS05465 [PRR86539.1]

9. Farnesyltranstransferase (FRTT), EC 2.5.1.29
   Farnesyl diphosphate + Isopentenyl diphosphate -> Geranylgeranyl diphosphate + Diphosphate  (cytosol)
   Genes: CLJU_RS05465 [PRR86539.1]

Genes: CLJU_RS01030, CLJU_RS05465, CLJU_RS05470, CLJU_RS00770, PRR86387.1, PRR86692.1